Plant Extracts (part 3 of 6)
Rattus norvegicus, Comparative Toxicogenomics Database, MeSH D010936

- Plant Extracts inhibits the reaction [cobaltous chloride results in increased expression of NFKB1 mRNA] (PMID 30551423)
- Plant Extracts inhibits the reaction [TNF protein results in increased activity of [NFKB1 protein binds to RELA protein]] (PMID 12787963)
- Plant Extracts inhibits the reaction [Acetic Acid results in increased expression of NLRP3 protein] (PMID 35595039)
- [Plant Extracts co-treated with Azoxymethane] results in decreased expression of NOS2 mRNA (PMID 23996930)
- [Plant Extracts co-treated with Azoxymethane] results in decreased expression of NOS2 protein (PMID 23996930)
- Plant Extracts inhibits the reaction [Acetic Acid results in increased expression of NOS2 mRNA] (PMID 29518435)
- Plant Extracts inhibits the reaction [Carbon Tetrachloride results in increased expression of NOS2 protein] (PMID 22705329)
- Plant Extracts inhibits the reaction [Chlorpyrifos results in increased expression of NOS2 mRNA] (PMID 31823260)
- Plant Extracts inhibits the reaction [Ethanol results in increased expression of NOS2 mRNA] (PMID 22525864)
- Plant Extracts inhibits the reaction [Ethanol results in increased expression of NOS2 protein] (PMID 22525864)
- Plant Extracts inhibits the reaction [Smoke results in increased expression of NOS2 mRNA] (PMID 24257033)
- Plant Extracts inhibits the reaction [Smoke results in increased expression of NOS2 protein] (PMID 24257033)
- Plant Extracts inhibits the reaction [Streptozocin results in increased expression of NOS2 mRNA] (PMID 25635252)
- Plant Extracts inhibits the reaction [Dietary Fats results in increased expression of NOX4 protein] (PMID 30643537)
- Plant Extracts inhibits the reaction [Dimethylnitrosamine results in decreased expression of NQO1 protein] (PMID 23485615)
- Selenium promotes the reaction [Plant Extracts results in increased activity of NQO1 protein] (PMID 19650632)
- Plant Extracts inhibits the reaction [[Diethylnitrosamine co-treated with Carbon Tetrachloride] results in increased expression of PCNA mRNA] (PMID 29923357)
- Plant Extracts inhibits the reaction [[Diethylnitrosamine co-treated with Dietary Fats] results in increased expression of PCNA protein] (PMID 19551842)
- Plant Extracts inhibits the reaction [Diethylnitrosamine results in increased expression of PCNA protein] (PMID 19551842)
- Plant Extracts inhibits the reaction [Lipopolysaccharides results in increased expression of PLAT protein] (PMID 27098997)
- Plant Extracts inhibits the reaction [Lipopolysaccharides results in increased expression of PLAU protein] (PMID 27098997)
- Plant Extracts inhibits the reaction [Dietary Fats results in decreased expression of PNPLA2 mRNA] (PMID 23365609)
- Plant Extracts inhibits the reaction [[Dietary Fats co-treated with Streptozocin] results in decreased expression of PPARA mRNA] (PMID 29614383)
- Plant Extracts inhibits the reaction [[Dietary Fats co-treated with Streptozocin] results in decreased expression of PPARA protein] (PMID 29614383)
- Plant Extracts inhibits the reaction [Dietary Fats results in decreased expression of PPARA mRNA] (PMID 23365609)
- Plant Extracts inhibits the reaction [Cyclophosphamide results in decreased expression of PPARG mRNA] (PMID 25446862)
- Plant Extracts inhibits the reaction [Dietary Fats results in increased expression of PPARG mRNA] (PMID 23365609)
- Plant Extracts inhibits the reaction [[Dietary Fats co-treated with Dietary Sucrose] results in decreased expression of PPARGC1A mRNA] (PMID 20673376)
- Plant Extracts inhibits the reaction [Diethylnitrosamine results in increased expression of PRKCA protein] (PMID 28804948)
- Plant Extracts inhibits the reaction [Aluminum Chloride results in decreased expression of PSEN2 protein] (PMID 28552514)
- [Plant Extracts co-treated with bisphenol A] results in decreased expression of PTEN mRNA (PMID 29777495)
- [Plant Extracts co-treated with Diethylhexyl Phthalate] results in decreased expression of PTEN mRNA (PMID 29777495)
- Plant Extracts inhibits the reaction [Acetic Acid results in increased expression of PTGS2 protein] (PMID 29518435)
- Plant Extracts inhibits the reaction [Aluminum Chloride results in increased expression of PTGS2 protein] (PMID 28552514)
- Plant Extracts inhibits the reaction [Carbon Tetrachloride results in increased expression of PTGS2 protein] (PMID 22705329)
- Plant Extracts inhibits the reaction [decamethrin results in increased expression of PTGS2 protein] (PMID 28595958)
- Plant Extracts inhibits the reaction [Ethanol results in increased expression of PTGS2 mRNA] (PMID 22525864)
- Plant Extracts inhibits the reaction [Ethanol results in increased expression of PTGS2 protein] (PMID 22525864)
- Plant Extracts inhibits the reaction [Streptozocin results in decreased activity of PYGM protein] (PMID 26616445)
- Plant Extracts inhibits the reaction [Diethylnitrosamine results in increased expression of RAC1 protein] (PMID 28804948)
- Plant Extracts inhibits the reaction [Acetic Acid results in increased phosphorylation of RELA protein] (PMID 35595039)
- Plant Extracts inhibits the reaction [Aluminum Chloride results in increased expression of RELA protein] (PMID 28552514)
- Plant Extracts inhibits the reaction [Cyclophosphamide results in increased activity of RELA protein] (PMID 25451569)
- Plant Extracts inhibits the reaction [Ethanol affects the localization of and results in increased expression of RELA protein] (PMID 22525864)
- Plant Extracts inhibits the reaction [Streptozocin results in increased expression of RELA protein] (PMID 19123331)
- Plant Extracts inhibits the reaction [Thiamethoxam results in decreased expression of SCARB1 mRNA] (PMID 34181816)
- Plant Extracts inhibits the reaction [Dietary Fats results in increased expression of SCD mRNA] (PMID 30643537)
- Plant Extracts inhibits the reaction [Dietary Fats results in increased expression of SCD1 mRNA] (PMID 23365609)
- Plant Extracts inhibits the reaction [Lead results in decreased expression of SLC2A1 protein] (PMID 22129743)
- Plant Extracts inhibits the reaction [[Dietary Fats co-treated with Streptozocin] results in decreased expression of SLC2A4 mRNA] (PMID 29614383)
- Plant Extracts inhibits the reaction [[Dietary Fats co-treated with Streptozocin] results in decreased expression of SLC2A4 protein] (PMID 29614383)
- Plant Extracts inhibits the reaction [Streptozocin affects the localization of SLC2A4 protein] (PMID 24140466)
- Plant Extracts inhibits the reaction [6-hydroxy-5-((p- sulfophenyl)azo)-2-naphthalenesulfonic acid disodium salt results in increased expression of SOD1 mRNA] (PMID 25183945)
- Plant Extracts inhibits the reaction [Sodium Nitrite results in increased expression of SOD1 mRNA] (PMID 25183945)
- Plant Extracts inhibits the reaction [Streptozocin results in decreased expression of SOD1 protein] (PMID 25037167)
- Plant Extracts inhibits the reaction [Acetic Acid results in decreased expression of SOD2 mRNA] (PMID 29518435)
- Plant Extracts inhibits the reaction [barium chloride results in decreased expression of SOD2 mRNA] (PMID 26732703)
- Plant Extracts inhibits the reaction [Chlorpyrifos results in decreased expression of SOD2 mRNA] (PMID 31823260)
- Plant Extracts inhibits the reaction [Rotenone results in increased activity of SOD2 protein] (PMID 17070561, 17079513)
- Plant Extracts inhibits the reaction [Rotenone results in increased expression of SOD2 mRNA] (PMID 17070561, 17079513)
- Plant Extracts inhibits the reaction [sodium arsenite results in decreased expression of SOD2 mRNA] (PMID 20876158, 21554548)
- Plant Extracts inhibits the reaction [Streptozocin results in decreased expression of and results in decreased activity of SOD2 protein] (PMID 21799698)
- Plant Extracts inhibits the reaction [Cyclophosphamide results in decreased activity of SORD protein] (PMID 25446862)
- [Flavonoids co-treated with Plant Extracts] inhibits the reaction [Ethylene Glycol results in increased expression of SPP1 protein] (PMID 27241030)
- Plant Extracts inhibits the reaction [Dietary Fats results in increased expression of SREBF1 mRNA] (PMID 23365609, 30643537)
- Plant Extracts inhibits the reaction [Dietary Fats results in increased expression of SREBF1 protein] (PMID 23026700)
- Plant Extracts inhibits the reaction [Ethanol results in increased expression of SREBF1 mRNA] (PMID 27795452)
- [Plant Extracts co-treated with bisphenol A] results in decreased expression of STAR mRNA (PMID 29777495)
- [Plant Extracts co-treated with Diethylhexyl Phthalate] results in decreased expression of STAR mRNA (PMID 29777495)
- Plant Extracts inhibits the reaction [Thiamethoxam results in decreased expression of STAR mRNA] (PMID 34181816)
- Plant Extracts inhibits the reaction [Diethylnitrosamine results in increased expression of TEK mRNA] (PMID 17034775)
- [Flavonoids co-treated with Plant Extracts] inhibits the reaction [Ethylene Glycol results in increased expression of TF protein] (PMID 27241030)
- Plant Extracts inhibits the reaction [Diethylnitrosamine results in increased expression of TGFA protein] (PMID 18367157)
- Plant Extracts inhibits the reaction [Carbon Tetrachloride results in increased expression of TGFB1 mRNA] (PMID 17157831)
- Plant Extracts inhibits the reaction [[Diethylnitrosamine co-treated with Phenobarbital] results in increased expression of TGFB1 protein] (PMID 28414157)
- Plant Extracts inhibits the reaction [[Streptozocin co-treated with Dietary Fats] results in increased expression of TGFB1 protein] (PMID 34922902)
- Plant Extracts inhibits the reaction [Carbon Tetrachloride results in increased expression of TIMP1 mRNA] (PMID 17157831)
- Plant Extracts inhibits the reaction [Dimethylnitrosamine results in increased expression of TIMP1 mRNA] (PMID 23485615)
- Plant Extracts inhibits the reaction [Cyclophosphamide results in decreased expression of TJP1 protein] (PMID 25451569)
- Plant Extracts inhibits the reaction [Ethanol results in increased expression of TLR4 protein] (PMID 22525864)
- [Flavonoids co-treated with Plant Extracts] inhibits the reaction [Ethylene Glycol results in increased expression of TNF protein] (PMID 27241030)
- [Plant Extracts co-treated with Diethylnitrosamine] results in increased expression of TNF mRNA (PMID 19551842)
- Plant Extracts inhibits the reaction [Acetic Acid results in increased expression of TNF protein] (PMID 29518435, 35595039)
- Plant Extracts inhibits the reaction [Acrylonitrile results in increased expression of TNF mRNA] (PMID 26332274)
- Plant Extracts inhibits the reaction [barium chloride results in increased expression of TNF mRNA] (PMID 26732703)
- Plant Extracts inhibits the reaction [Carbon Tetrachloride results in increased expression of TNF mRNA] (PMID 17157831)
- Plant Extracts inhibits the reaction [Chlorpyrifos results in increased expression of TNF mRNA] (PMID 31823260)
- Plant Extracts inhibits the reaction [Chlorpyrifos results in increased expression of TNF protein] (PMID 31823260)
- Plant Extracts inhibits the reaction [Cisplatin results in increased expression of TNF mRNA] (PMID 25640527)
- Plant Extracts inhibits the reaction [Cisplatin results in increased expression of TNF protein] (PMID 25640527)
- Plant Extracts inhibits the reaction [Cyclophosphamide results in increased expression of TNF protein] (PMID 25451569)
- Plant Extracts inhibits the reaction [Dietary Fats results in increased expression of TNF mRNA] (PMID 23365609)
- Plant Extracts inhibits the reaction [Dietary Fats results in increased expression of TNF protein] (PMID 23365609)
- Plant Extracts inhibits the reaction [Diethylnitrosamine results in increased expression of TNF protein] (PMID 28804948)
- Plant Extracts inhibits the reaction [Dimethylnitrosamine results in increased expression of TNF mRNA] (PMID 23485615)
- Plant Extracts inhibits the reaction [Ethanol results in increased expression of TNF protein] (PMID 22525864)
- Plant Extracts inhibits the reaction [Freund's Adjuvant results in increased expression of TNF protein] (PMID 19330884)
- Plant Extracts inhibits the reaction [imidacloprid results in increased expression of TNF mRNA] (PMID 35398170)
- Plant Extracts inhibits the reaction [Lead results in increased expression of TNF protein] (PMID 22129743)
- Plant Extracts inhibits the reaction [Sodium Fluoride results in increased expression of TNF protein] (PMID 34089294)
- Plant Extracts inhibits the reaction [[Streptozocin co-treated with Dietary Fats] results in increased expression of TNF protein] (PMID 34922902)
- Plant Extracts inhibits the reaction [Cadmium Chloride results in decreased expression of TNFRSF11B protein] (PMID 25656917)
- Plant Extracts inhibits the reaction [Acetic Acid results in increased expression of TNFRSF1A protein] (PMID 35595039)
- Plant Extracts inhibits the reaction [Cadmium Chloride results in increased expression of TNFSF11 protein] (PMID 25656917)
- Plant Extracts inhibits the reaction [Cisplatin results in increased expression of TP53 mRNA] (PMID 25640527)
- Plant Extracts inhibits the reaction [decamethrin results in increased expression of TP53 protein] (PMID 28595958)
- Plant Extracts inhibits the reaction [Diethylnitrosamine results in increased expression of TP53 protein] (PMID 18367157)
- Plant Extracts inhibits the reaction [Dietary Fats results in decreased expression of UCP1 mRNA] (PMID 30372826)
- Plant Extracts inhibits the reaction [Dietary Fats results in decreased expression of UCP2 mRNA] (PMID 23365609)
- Plant Extracts inhibits the reaction [Dietary Fats results in decreased expression of UCP3 mRNA] (PMID 23365609)
- [Flavonoids co-treated with Plant Extracts] inhibits the reaction [Ethylene Glycol results in increased expression of UMOD protein] (PMID 27241030)
- [Plant Extracts co-treated with Azoxymethane] results in decreased expression of VCAM1 mRNA (PMID 23996930)
- [Plant Extracts co-treated with Azoxymethane] results in decreased expression of VCAM1 protein (PMID 23996930)
- Plant Extracts inhibits the reaction [Acetic Acid results in increased expression of VEGFA mRNA] (PMID 29518435)
- Plant Extracts inhibits the reaction [[Diethylnitrosamine co-treated with Phenobarbital] results in increased expression of VEGFA protein] (PMID 28414157)
- Plant Extracts inhibits the reaction [Diethylnitrosamine results in increased expression of VEGFA mRNA] (PMID 17034775)
- Plant Extracts inhibits the reaction [Diethylnitrosamine results in increased expression of VEGFA protein] (PMID 17034775)
- Plant Extracts inhibits the reaction [Cisplatin results in increased expression of XDH protein] (PMID 25640527)
- Plant Extracts promotes the reaction [Acrylonitrile results in increased expression of XRCC6 mRNA] (PMID 26332274)

Effects on cell and tissue processes:
- [Plant Extracts results in increased abundance of Dronabinol] inhibits the reaction [Reserpine results in increased acetylcholinesterase activity], in Cerebral Cortex (PMID 28212939)
- Plant Extracts inhibits the reaction [Cadmium Chloride results in increased acid phosphatase activity], in Plasma (PMID 25022247)
- Plant Extracts inhibits the reaction [Mercuric Chloride results in increased acid phosphatase activity] (PMID 26215012)
- Plant Extracts results in increased activation of protein kinase B activity, in Heart Ventricles (PMID 33475235)
- Plant Extracts results in decreased adipose tissue development, in Adipose Tissue (PMID 23684756)
- Plant Extracts inhibits the reaction [Arsenic results in increased alkaline phosphatase activity], in Serum (PMID 30324125)
- Plant Extracts inhibits the reaction [Cadmium Chloride results in increased alkaline phosphatase activity], in Serum (PMID 23961183)
- Plant Extracts inhibits the reaction [Cadmium Chloride results in increased alkaline phosphatase activity], in Plasma (PMID 25022247)
- Plant Extracts inhibits the reaction [Carbofuran results in increased alkaline phosphatase activity], in Serum (PMID 31334637, 31696704)
- Plant Extracts inhibits the reaction [Creosote results in decreased alkaline phosphatase activity], in Liver (PMID 25044495)
- Plant Extracts inhibits the reaction [[Dietary Fats co-treated with Streptozocin] results in increased alkaline phosphatase activity], in Serum (PMID 29614383)
- Plant Extracts inhibits the reaction [[Diethylnitrosamine co-treated with Carbon Tetrachloride] results in increased alkaline phosphatase activity], in Serum (PMID 29923357)
- Plant Extracts inhibits the reaction [[Diethylnitrosamine co-treated with Phenobarbital] results in increased alkaline phosphatase activity], in Serum (PMID 28414157)
- Plant Extracts inhibits the reaction [Mercuric Chloride results in decreased alkaline phosphatase activity] (PMID 26215012)
- Plant Extracts inhibits the reaction [Aluminum Chloride results in increased apoptotic chromosome condensation], in Cerebral Cortex (PMID 28552514)
- Plant Extracts inhibits the reaction [fipronil results in increased apoptotic chromosome condensation], in Hippocampus (PMID 30777931)
- Plant Extracts inhibits the reaction [fipronil results in increased apoptotic chromosome condensation], in Neocortex (PMID 30777931)
- Plant Extracts inhibits the reaction [[Streptozocin co-treated with Dietary Fats] affects apoptotic chromosome condensation], in Kidney (PMID 34922902)
- Plant Extracts inhibits the reaction [imidacloprid results in increased apoptotic process], in Thymus Gland (PMID 35398170)
- Plant Extracts results in decreased apoptotic process, in Heart, Heart Ventricles (PMID 29708300)
- Plant Extracts results in increased apoptotic process, in Cell Line, Tumor (PMID 25616030)
- Plant Extracts inhibits the reaction [Dimethylnitrosamine affects aspartate catabolic process], in Liver (PMID 23485615)
- Plant Extracts inhibits the reaction [Streptozocin results in decreased ATP biosynthetic process], in Pancreas, Cell Line, Mitochondria (PMID 21799698)
- Plant Extracts inhibits the reaction [Cadmium Chloride results in decreased ATP hydrolysis activity], in Liver (PMID 23961183)
- Plant Extracts inhibits the reaction [Dietary Fats results in increased ATP metabolic process], in Liver (PMID 30643537)
- Plant Extracts inhibits the reaction [[Dietary Fats results in increased ATP metabolic process] which results in decreased abundance of Adenosine Triphosphate], in Liver (PMID 30643537)
- Plant Extracts inhibits the reaction [Oxaliplatin results in increased behavioral response to pain], in Foot (PMID 30254294)
- Plant Extracts inhibits the reaction [barium chloride results in increased bilirubin transport], in Plasma (PMID 26732703)
- Plant Extracts inhibits the reaction [[barium chloride results in increased bilirubin transport] which results in increased secretion of Bilirubin], in Plasma (PMID 26732703)
- Plant Extracts inhibits the reaction [Carbofuran results in increased bilirubin transport], in Serum (PMID 34264070)
- Plant Extracts inhibits the reaction [[Carbofuran results in increased bilirubin transport] which results in increased abundance of Bilirubin], in Serum (PMID 34264070)
- Plant Extracts inhibits the reaction [[Malathion co-treated with Carbaryl] results in decreased blood coagulation], in Blood (PMID 27214522)
- Plant Extracts inhibits the reaction [decamethrin results in increased cell death], in Kidney Tubules (PMID 28595958)
- Plant Extracts inhibits the reaction [decamethrin results in increased cell death], in Kidney Glomerulus (PMID 28595958)
- Plant Extracts inhibits the reaction [decamethrin results in increased cell death], in Liver, Hepatocytes (PMID 28595958)
- Plant Extracts inhibits the reaction [Hydrogen Peroxide results in increased cell death], in Liver, Epithelial Cells, Cell Line (PMID 27154496)
- Plant Extracts results in increased cell death, in Liver, Epithelial Cells, Cell Line (PMID 27154496)
- Fulvestrant inhibits the reaction [Plant Extracts results in increased cell population proliferation], in Osteoblasts, Cell Line, Tumor (PMID 23302510)
- [Plant Extracts co-treated with Azoxymethane] results in decreased cell population proliferation, in Colon (PMID 23996930)
- Plant Extracts inhibits the reaction [[Carbaryl co-treated with Malathion] results in decreased cell population proliferation], in Lymphocytes (PMID 27214522)
- Plant Extracts inhibits the reaction [[Carbaryl co-treated with Malathion] results in decreased cell population proliferation], in Monocytes (PMID 27214522)
- Plant Extracts inhibits the reaction [Carbaryl results in decreased cell population proliferation], in Lymphocytes (PMID 27214522)
- Plant Extracts inhibits the reaction [[Diethylnitrosamine co-treated with Phenobarbital] results in increased cell population proliferation], in Liver (PMID 28414157)
- Plant Extracts inhibits the reaction [Malathion results in decreased cell population proliferation], in Eosinophils (PMID 27214522)
- Plant Extracts inhibits the reaction [Malathion results in decreased cell population proliferation], in Monocytes (PMID 27214522)
- Plant Extracts inhibits the reaction [Oxaliplatin results in increased cell population proliferation], in Spinal Cord, Astrocytes (PMID 30254294)
- Plant Extracts results in decreased cell population proliferation, in Cell Line, Tumor (PMID 25616030)
- Plant Extracts results in increased cell population proliferation, in Osteoblasts, Cell Line, Tumor (PMID 23302510)
- Plant Extracts inhibits the reaction [barium chloride results in decreased cell redox homeostasis], in Liver (PMID 26732703)
- Plant Extracts inhibits the reaction [[barium chloride results in decreased cell redox homeostasis] which results in decreased abundance of Ascorbic Acid], in Liver (PMID 26732703)
- Plant Extracts inhibits the reaction [[barium chloride results in decreased cell redox homeostasis] which results in decreased abundance of Sulfhydryl Compounds], in Liver (PMID 26732703)
- Plant Extracts inhibits the reaction [Chlorpyrifos results in decreased cell redox homeostasis], in Testis (PMID 31823260)
- Plant Extracts inhibits the reaction [cobaltous chloride results in decreased cell redox homeostasis], in Brain (PMID 30551423)
- Plant Extracts inhibits the reaction [[cobaltous chloride results in decreased cell redox homeostasis] which results in decreased abundance of Antioxidants], in Brain (PMID 30551423)
- Plant Extracts inhibits the reaction [sodium arsenite results in decreased cell redox homeostasis], in Liver (PMID 26085057)
- Plant Extracts inhibits the reaction [[sodium arsenite results in decreased cell redox homeostasis] which results in decreased abundance of Antioxidants], in Liver (PMID 26085057)
- [Sodium Selenite co-treated with Plant Extracts] inhibits the reaction [sodium arsenite results in decreased cell redox homeostasis], in Liver (PMID 26085057)
- [Sodium Selenite co-treated with Plant Extracts] inhibits the reaction [[sodium arsenite results in decreased cell redox homeostasis] which results in decreased abundance of Antioxidants], in Liver (PMID 26085057)
- Plant Extracts inhibits the reaction [Creosote results in increased cellular lipid catabolic process], in Liver (PMID 25044495)
- Plant Extracts results in decreased cellular response to aldehyde, in Myocytes, Cardiac (PMID 29414845)
- [Plant Extracts results in decreased cellular response to aldehyde] which results in decreased susceptibility to Acrolein, in Myocytes, Cardiac (PMID 29414845)
- Plant Extracts inhibits the reaction [Arsenic results in increased cellular response to DNA damage stimulus], in Lymphocytes (PMID 30324125)
- Plant Extracts inhibits the reaction [decamethrin results in increased cellular response to DNA damage stimulus], in Liver, Hepatocytes (PMID 28595958)
- Plant Extracts inhibits the reaction [fipronil results in increased cellular response to DNA damage stimulus], in Liver (PMID 32651782)
- Plant Extracts inhibits the reaction [fipronil results in increased cellular response to DNA damage stimulus], in Kidney (PMID 32651782)
- Plant Extracts inhibits the reaction [sodium arsenite results in increased cellular response to DNA damage stimulus], in Plasma (PMID 29736388)
- Plant Extracts inhibits the reaction [2-amino-1-methyl-6-phenylimidazo(4,5-b)pyridine results in increased cellular response to oxidative stress], in Dopaminergic Neurons (PMID 24718704)
- Plant Extracts inhibits the reaction [[8-sulfocholecystokinin octapeptide results in increased activity of CCKAR protein] which results in increased cholecystokinin signaling pathway], in CHO Cells (PMID 24630973)
- Plant Extracts inhibits the reaction [[Dietary Fats co-treated with Streptozocin] results in increased cholesterol biosynthetic process], in Plasma (PMID 29614383)
- Plant Extracts inhibits the reaction [Dietary Fats results in increased cholesterol biosynthetic process], in Liver (PMID 23365609)
- Plant Extracts inhibits the reaction [Diethylnitrosamine results in increased cholesterol biosynthetic process], in Serum (PMID 28804948)
- Plant Extracts inhibits the reaction [sodium arsenite results in increased cholesterol biosynthetic process], in Serum (PMID 29736388)
- Plant Extracts results in decreased cholesterol biosynthetic process, in Plasma (PMID 31059744)
- Plant Extracts affects cholesterol homeostasis, in Serum (PMID 23306787)
- Plant Extracts inhibits the reaction [Carbon Tetrachloride results in decreased cholesterol homeostasis], in Liver (PMID 29129047)
- Plant Extracts inhibits the reaction [Carbon Tetrachloride results in decreased cholesterol homeostasis], in Serum (PMID 29129047)
- Plant Extracts inhibits the reaction [[Carbon Tetrachloride results in decreased cholesterol homeostasis] which results in decreased abundance of Cholesterol, HDL], in Serum (PMID 29129047)
- Plant Extracts inhibits the reaction [[Carbon Tetrachloride results in decreased cholesterol homeostasis] which results in increased abundance of Cholesterol], in Liver (PMID 29129047)
- Plant Extracts inhibits the reaction [Dietary Fats results in decreased cholesterol homeostasis], in Serum (PMID 30643537)
- Plant Extracts inhibits the reaction [[Dietary Fats results in decreased cholesterol homeostasis] which results in decreased abundance of Cholesterol, HDL], in Serum (PMID 30643537)
- Plant Extracts inhibits the reaction [[Dietary Fats results in decreased cholesterol homeostasis] which results in increased abundance of Cholesterol, LDL], in Serum (PMID 30643537)
- Plant Extracts inhibits the reaction [Ethanol results in decreased cholesterol homeostasis], in Plasma (PMID 27795452)
- Plant Extracts inhibits the reaction [Ethanol results in decreased cholesterol homeostasis], in Liver (PMID 27795452)
